MNXR166674: germacra-1(10),4,11(13)-trien-12-ol:NADP+ oxidoreductase

Reaction: germacra-1(10),4,11(13)-trien-12-oate (MNXM1830) + 3 H(+) (MNXM1) + 2 NADPH (MNXM738702) = germacra-1(10),4,11(13)-trien-12-ol (MNXM1831) + 2 NADP(+) (MNXM5) + H2O (WATER)
Mass and charge balanced.
Compounds:
- germacra-1(10),4,11(13)-trien-12-oate (MNXM1830; chebi:61301), C15H21O2, charge -1, SMILES C=C(C(=O)[O-])[C@H]1C/C=C(\C)CC/C=C(\C)CC1
- H(+) (MNXM1; mnx:PROTON), H, charge 1, SMILES [H+]
- NADPH (MNXM738702; chebi:57783), C21H26N7O17P3, charge -4, SMILES NC(=O)C1=CN([C@@H]2O[C@H](COP(=O)([O-])OP(=O)([O-])OC[C@H]3O[C@@H](N4C=NC5=C4N=CN=C5N)[C@H](OP(=O)([O-])[O-])[C@@H]3O)[C@@H](O)[C@H]2O)C=CC1
- germacra-1(10),4,11(13)-trien-12-ol (MNXM1831; chebi:62090), C15H24O, charge 0, SMILES C=C(CO)[C@H]1C/C=C(\C)CC/C=C(\C)CC1
- NADP(+) (MNXM5; chebi:58349), C21H25N7O17P3, charge -3, SMILES NC(=O)C1=CC=C[N+]([C@@H]2O[C@H](COP(=O)([O-])OP(=O)([O-])OC[C@H]3O[C@@H](N4C=NC5=C4N=CN=C5N)[C@H](OP(=O)([O-])[O-])[C@@H]3O)[C@@H](O)[C@H]2O)=C1
- H2O (WATER; mnx:WATER), H2O, charge 0, SMILES [H]O[H]
EC numbers: 1.1.1.314 (Transferred entry: 1.14.14.95)

The same reaction in each source database:
- ModelSEED rxn16390 (germacra-1(10),4,11(13)-trien-12-ol:NADP+ oxidoreductase; R09548; germacrene A alcohol dehydrogenase): H2O + 2 NADP + Germacra-1(10),4,11(13)-trien-12-ol = 2 NADPH + 3 H+ + Germacrene A acid
